TAPI-2
Rattus norvegicus, Comparative Toxicogenomics Database, MeSH C099410

TAPI-2 results in decreased secretion of protein:
- Egf (PMID 12947092)

Interactions in context:
- TAPI-2 inhibits the reaction [Lovastatin results in increased secretion of APP protein modified form] (PMID 19741129)
- TAPI-2 inhibits the reaction [pervanadate results in increased secretion of EGF protein] (PMID 12947092)
- TAPI-2 inhibits the reaction [Tetradecanoylphorbol Acetate results in increased secretion of EGF protein] (PMID 12947092)
